Pathway figure: Possible cellular mechanisms attributed to oxidative stress in Parkinson’s disease (PD) and possible effects of natural antioxidants on specific pathway
Paper: Natural Molecules From Chinese Herbs Protecting Against Parkinson’s Disease via Anti-oxidative Stress. Yaqi Ding, et al. Front Aging Neurosci. 2018;10:246. PMC6127641, F1
Automatic matches of the figure's words to Homo sapiens gene names (unchecked): LRRK2, PINK1, ATR, CAT, ROS1

Caption: Possible cellular mechanisms attributed to oxidative stress in Parkinson’s disease (PD) and possible effects of natural antioxidants on specific pathway. Mitochondrial dysfunction by complex I inhibition and mtDNA mutation resulting in the ROS overproduction or mutation of genes involved in mitochondrial homeostasis can lead to an increased oxidative stress. ROS in turn results in the collapse of MMP and then initiates apoptosis signaling pathways contributing to DA neurons death. Also, the deficiency of antioxidant defense system may contribute to increased level of ROS. Additionally, dopamine metabolism can generate some active molecules contributing to ROS generation. Iron aggregation also enhances oxidative stress through the Fenton and Haber-Weiss reactions. In summary, all these cellular mechanisms due to the oxidative stress are implicated in the selective degeneration of dopaminergic neurons. Moreover, anti-oxidative effects of a portion of natural compounds mentioned above have been listed within specific pathway.
